paenilamicin A1, paenilamicin A2, paenilamicin B1, paenilamicin B2 biosynthetic gene cluster from Paenibacillus larvae subsp. larvae DSM 25430 (MIBiG BGC0001033)

Organism: Paenibacillus larvae subsp. larvae DSM 25430 (NCBI taxon 697284)
Biosynthetic class: NRPS, Type I; PKS
Locus: CP003355.1, positions 1729923-1788675
Annotation: completeness unknown, quality questionable.

Compounds
paenilamicin A1: C43H88N14O13, 1008.6655 Da; SMILES NCCCNCCCCNC(CNC([C@H](CNC)NC(C[C@@H](O)C[C@H](O)[C@H](CO)NC([C@H](NC([C@H](CNC)NC([C@H](NC([C@@H]([C@H](C[C@H](O)[C@@H](N)CCCCN)O)O)=O)C)=O)=O)CCCCN)=O)=O)=O)=O; bioactivity: Cytotoxicity, Antifungal, Antibiotic (antibacterial); structure evidence: Mass spectrometry [doi:10.1002/anie.201404572, doi:10.1002/mbo3.195]
paenilamicin A2: C42H86N14O13, 994.6499 Da; SMILES NCCCNCCCCNC(CNC([C@H](CNC)NC(C[C@@H](O)C[C@H](O)[C@H](CO)NC([C@H](NC([C@H](CNC)NC([C@H](NC([C@@H]([C@H](C[C@H](O)[C@@H](N)CCCCN)O)O)=O)C)=O)=O)CCCN)=O)=O)=O)=O; structure evidence: Mass spectrometry [doi:10.1002/anie.201404572]; database ids npatlas:NPA024854
paenilamicin B1: C43H88N16O13, 1036.6717 Da; SMILES NCCCNCCCCNC(CNC([C@H](CNC)NC(C[C@@H](O)C[C@H](O)[C@H](CO)NC([C@H](NC([C@H](CNC)NC([C@H](NC([C@@H]([C@H](C[C@H](O)[C@@H](N)CCCNC(N)=N)O)O)=O)C)=O)=O)CCCCN)=O)=O)=O)=O; structure evidence: Mass spectrometry [doi:10.1002/anie.201404572]; database ids npatlas:NPA024855
paenilamicin B2: C42H86N16O13, 1022.6560 Da; SMILES NCCCNCCCCNC(CNC([C@H](CNC)NC(C[C@@H](O)C[C@H](O)[C@H](CO)NC([C@H](NC([C@H](CNC)NC([C@H](NC([C@@H]([C@H](C[C@H](O)[C@@H](N)CCCNC(N)=N)O)O)=O)C)=O)=O)CCCN)=O)=O)=O)=O; structure evidence: Mass spectrometry [doi:10.1002/anie.201404572]; database ids npatlas:NPA024856

Genes, in cluster order
pamA (ERIC2_c18040, AHD05614.1; 2588 aa, + strand): putative non-ribosomal peptide ligase/ polyketide synthase hybrid. predicted role: biosynthetic; domain order NRPS-COM_Nterm - Condensation_DCL - AMP-binding - PCP - PKS_KS(Hybrid-KS) - PKS_AT - PKS_KR - PCP
pamB (ERIC2_c18050, AHD05615.1; 3012 aa, + strand): putative non-ribosomal peptide ligase/ polyketide synthase hybrid. predicted role: biosynthetic; domain order PKS_KS(Hybrid-KS) - PKS_AT - PKS_KR - PCP - Condensation_LCL - AMP-binding - PCP - Condensation_LCL
pamC (ERIC2_c18060, AHD05616.1; 1771 aa, + strand): putative non-ribosomal peptide ligase domain protein. predicted role: biosynthetic; domain order nMT - AMP-binding - PCP - Condensation_LCL
pamD (ERIC2_c18070, AHD05617.1; 1332 aa, + strand): putative non-ribosomal peptide ligase domain protein. predicted role: biosynthetic; domain order AMP-binding - PCP - Epimerization - TIGR01720
pamE (ERIC2_c18080, AHD05618.1; 1099 aa, + strand): putative non-ribosomal peptide ligase domain protein. predicted role: biosynthetic; domain order NRPS-COM_Nterm - Condensation_DCL - AMP-binding - PCP
pamF (ERIC2_c18090, AHD05619.1; 1527 aa, + strand): putative polyketide synthase subunit. predicted role: biosynthetic; domain order PKS_KS(Hybrid-KS) - PKS_AT - PKS_KR - PCP
pamG (ERIC2_c18100, AHD05620.1; 1860 aa, + strand): putative polyketide synthase subunit. predicted role: biosynthetic, additional; domain order PKS_KS(Hybrid-KS) - PKS_KR - PCP - Condensation_LCL
pamH (ERIC2_c18110, AHD05621.1; 2740 aa, + strand): 	non-ribosomal peptide ligase domain protein. predicted role: biosynthetic; domain order AMP-binding - nMT - AMP-binding - PCP - Condensation_LCL - AMP-binding - PCP
pamI (ERIC2_c18120, AHD05622.1; 293 aa, + strand): hypothetical protein
pamJ (ERIC2_c18130, AHD05623.1; 1035 aa, + strand): cyclic peptide transporter. predicted role: biosynthetic, additional
pamK (ERIC2_c18140, AHD05624.1; 285 aa, + strand): 3-hydroxybutyryl-CoA dehydrogenase. predicted role: biosynthetic, additional
pamL (ERIC2_c18150, AHD05625.1; 89 aa, + strand): phosphopantetheine-binding protein. predicted role: biosynthetic, additional; domain order PP-binding
pamM (ERIC2_c18160, AHD05626.1; 176 aa, - strand): transcription antitermination protein NusG
pamN (ERIC2_c18170, AHD05627.1; 1497 aa, + strand): putative non-ribosomal peptide ligase domain protein. predicted role: biosynthetic; domain order Condensation_Starter - AMP-binding - PCP - Epimerization - TIGR01720

Assembly line
Modules named Unk have no recorded position, so they may be out of order or listed twice.
Module Unk01 on pamA (NRPS type1): adenylation selecting lysine, arginine [Structure-based inference; Mass spectrometry]. inactive
Module Unk02 on pamB (NRPS type1): adenylation selecting D-alanine [Structure-based inference [PMID 25080172, PMID 25044543]]. inactive
Module Unk03 on pamC (NRPS type1): adenylation selecting 2,3-diaminopropionic acid [Structure-based inference [PMID 25080172, PMID 25044543]]. inactive
Module Unk04 on pamD (NRPS type1): adenylation selecting lysine, ornithine [Structure-based inference; Mass spectrometry]. inactive
Module Unk05 on pamE (NRPS type1): adenylation selecting serine [Structure-based inference [PMID 25080172, PMID 25044543]]. inactive
Module Unk06 on pamH (NRPS type1): adenylation. inactive
Module Unk07 on pamH (NRPS type1): adenylation selecting 2,3-diaminopropionic acid [Structure-based inference [PMID 25080172, PMID 25044543]]. inactive
Module Unk08 on pamH (NRPS type1): adenylation selecting glycine [Structure-based inference [PMID 25080172, PMID 25044543]]. inactive
Module Unk09 on pamN (NRPS type1): adenylation selecting asparagine [Sequence-based prediction; Homology]. inactive

References: PMID 25080172, PMID 25044543, doi:10.1002/anie.201404572, doi:10.1002/mbo3.195